Histone chaperones

Organism: Plasmodium falciparum 3D7
Source: Malaria Parasite Metabolic Pathways (MPMP)

Proteins in the map:
- Bromodomain protein: PF3D7_1033700 (bromodomain protein 2)
- Chromatin assembly factor 1 P55 subunit: PF3D7_1433300 (histone-binding protein rbbp7, putative,)
- Chromatin assembly factor 1 protein WD40 domain: PF3D7_0110700 (chromatin assembly factor 1 subunit c, putative; caf1c; rbap48)
- Chromatin assembly factor 1 subunit: PF3D7_1329300 (chromatin assembly factor 1 subunit, putative)
- Chromatin assembly protein: PF3D7_1224500 (histone chaperone ASF1)
- Chromatin remodeling protein: PF3D7_1104200 (chromatin remodeling protein)
- Chromodomain protein: PF3D7_1220900 (heterochromatin protein 1)
- Chromosome assembly factor 1: PF3D7_0501800 (chromatin assembly factor 1 subunit a CAF1A)
- DNA replication licensing factor: PF3D7_0416300 (DNA helicase MCM9, putative)
- DNA replication licensing factor MCM2: PF3D7_1417800
- DNA replication licensing factor MCM4-related: PF3D7_1317100 (DNA replication licensing factor MCM4)
- DNA replication licensing factor MCM5, putative: PF3D7_1211700
- DNA replication licensing factor mcm7 homologue, putative: PF3D7_0705400 (DNA replication licensing factor MCM7)
- Eukaryotic translation initation factor 4 gamma: PF3D7_1312900 (eukaryotic translation initation factor 4 gamma)
- Histone acetyltransferase: PF3D7_0416400 (histone acetyltransferase, putative)
- Histone acetyltransferase: PF3D7_1118600 (histone acetyltransferase)
- Histone deacetylase: PF3D7_0925700 (histone deacetylase 1)
- Histone deacetylase: PF3D7_1472200 (histone deacetylase, putative)
- interspersed repeat antigen: PF3D7_0501400
- Minichromosome maintenance protein 3, putative: PF3D7_0527000 (DNA replication licensing factor MCM3, putative)
- Proliferating cell nuclear antigen 1: PF3D7_1361900 (proliferating cell nuclear antigen 1)
- Replication factor a protein: PF3D7_0409600 (replication protein A1, large subunit)
- Replication factor C3: PF3D7_1463200 (replication factor C subunit 3, putative)
- Replication licensing factor, putative: PF3D7_1355100 (DNA replication licensing factor MCM6)
- Snf2-related CBP activator: PF3D7_0820000 (helicase SRCAP, putative Snf2-related CBP activator, putative)
- telomere repeat-binding zinc finger protein, putative: PF3D7_1209300

Category: Genetic Information Processing > Histones and their modifications
